Lpar1 (MGI:MGI:108429)
GO-CAM causal activity model. Organism: Mus musculus.

Annotated activities:
- Lpar1 has PDZ domain binding [PMID 15755723]
- Lpar1 acts causally upstream of or within positive regulation of MAPK cascade [PMID 15755723]
- Lpar1 acts causally upstream of or within positive regulation of Rho protein signal transduction [PMID 15755723]
- Lpar1 acts causally upstream of or within bleb assembly (occurs in osteoblast) [PMID 17135244]
- Lpar1 acts causally upstream of or within G protein-coupled receptor signaling pathway [PMID 15755723]